Ligand: PYY-(3-36)
Type: peptide

Targets:
Y1 receptor [Npy1r] (agonist, full agonist; pKi 7.4; rat; PMID 9145427)
Y2 receptor [NPY2R] (agonist, full agonist; pKi 9.2-9.7; human; PMID 8632753, 7592910)
Y4 receptor [Npy4r] (agonist, full agonist; pKi 7.6; rat; PMID 9145427)